Automatic matches of the figure's words to Homo sapiens gene names (unchecked): KEAP1, CUL3, RBX1, BACH1, PC, MAF

Caption: PC activates the Nrf2/ARE signaling pathway in MODE-K cells.
Paper: Proanthocyanidins Activate Nrf2/ARE Signaling Pathway in Intestinal Epithelial Cells by Inhibiting the Ubiquitinated Degradation of Nrf2. Yang Shuhua, et al. Biomed Res Int. 2022;2022:8562795. PMC9410805, F7
Pathway figure: Proanthocyanidins Activate Nrf2/ARE Signaling Pathway in Intestinal Epithelial Cells by Inhibiting the Ubiquitinated Degradation of Nrf2
